# Procollagen galactosyltransferase 2 (gene GLT25D2, UniProt Q8IYK4, HMDBP11758, locus 1q25); also called Glycosyltransferase 25 family member 2, Hydroxylysine galactosyltransferase 2

Organism: Homo sapiens
EC: 2.4.1.50
Specific function: Has a beta-galactosyltransferase activity; transfers beta-galactose to hydroxylysine residues on collagen.

## Reactions
Uridine diphosphategalactose + 5-hydroxy-L-lysine-[procollagen] = Uridine 5'-diphosphate + 5-(D-galactosyloxy)-L-lysine-[procollagen] (experimental data)
Uridine diphosphategalactose + Procollagen 5-hydroxy-L-lysine = Uridine 5'-diphosphate + 5-(D-Galactosyloxy)-L-lysine-procollagen (experimental data; R03380)

## Associated metabolites
Uridine diphosphategalactose; Uridine 5'-diphosphate; beta-D-galactosyl

## Pathways
Lysine degradation (map00310); Other types of O-glycan biosynthesis (map00514)

## Gene Ontology
Biological process: lipopolysaccharide biosynthetic process; extracellular matrix organization
Cellular component: endoplasmic reticulum lumen
Molecular function: procollagen galactosyltransferase activity